Setiptiline
KEGG drug group DG01231

## Class
- Cardiovascular agent
- DG01466  Adrenergic receptor antagonist
- DG01465  alpha-Adrenergic receptor antagonist
- DG01460  alpha2-Adrenergic receptor antagonist
- Neuropsychiatric agent
- DG01729  Tetracyclic antidepressant
- DG03077  Noradrenergic and specific serotonergic antidepressant (NaSSA)

## Members
- D08511  Setiptiline (INN)
- D02034  Setiptiline maleate (JAN)  <JP>
